Organism: Nitrosococcus oceani (strain ATCC 19707 / BCRC 17464 / JCM 30415 / NCIMB 11848 / C-107)

Member: tRNA-cytidine(32) 2-sulfurtransferase, gene ttcA (Noc_1596), UniProt Q3JAS2, EC 2.8.1.-
  cytidine(32) in tRNA + S-sulfanyl-L-cysteinyl-[cysteine desulfurase] + AH2 + ATP => 2-thiocytidine(32) in tRNA + L-cysteinyl-[cysteine desulfurase] + A + AMP + diphosphate + H(+) [RHEA:57048]
  Cofactors: Mg(2+), [4Fe-4S] cluster
  Location: Cytoplasm
  Evidence for the pathway: by sequence model

Pathway: tRNA modification in Nitrosococcus oceani (strain ATCC 19707 / BCRC 17464 / JCM 30415 / NCIMB 11848 / C-107).
